Organism: Arabidopsis thaliana
Source: GreenCells
Tissue: seed

Markers from single-cell data (lncRNA) (8):
- ATHA_LNC000631
- AT1G08273 (ncRNA)
- ATHA_LNC000318
- STRG.6638
- AT5G08935 (ncRNA)
- STRG.13332
- STRG.3449
- AT1G05177 (ncRNA)

Cell type: SUS, seed
